HES1: innate immunity interactions
Curated in InnateDB. Organism: Homo sapiens.

- HES1 physically associates with CDKN1C promoter (physical association; CDKN1C DNA). chromatin immunoprecipitation assay, hepatocyte, hepatoma cell line, PMID 22705236